Siroheme biosynthesis in Gluconacetobacter diazotrophicus (strain ATCC 49037 / DSM 5601 / CCUG 37298 / CIP 103539 / LMG 7603 / PAl5)

Class: Porphyrin-containing compound metabolism

Sub-pathway: precorrin-2 from uroporphyrinogen III
Step 1 of 1: Siroheme synthase, gene cysG (GDI0165), UniProt A9H259, EC 2.1.1.107, 1.3.1.76, 4.99.1.4
  uroporphyrinogen III + 2 S-adenosyl-L-methionine = precorrin-2 + 2 S-adenosyl-L-homocysteine + H(+) [RHEA:32459]
  precorrin-2 + NAD(+) = sirohydrochlorin + NADH + 2 H(+) [RHEA:15613]
  siroheme + 2 H(+) = sirohydrochlorin + Fe(2+) [RHEA:24360]
  Evidence for the pathway: by sequence model

Sub-pathway: sirohydrochlorin from precorrin-2
Step 1 of 1: Siroheme synthase, gene cysG (GDI0165), UniProt A9H259, EC 2.1.1.107, 1.3.1.76, 4.99.1.4
  uroporphyrinogen III + 2 S-adenosyl-L-methionine = precorrin-2 + 2 S-adenosyl-L-homocysteine + H(+) [RHEA:32459]
  precorrin-2 + NAD(+) = sirohydrochlorin + NADH + 2 H(+) [RHEA:15613]
  siroheme + 2 H(+) = sirohydrochlorin + Fe(2+) [RHEA:24360]
  Function: Multifunctional enzyme that catalyzes the SAM-dependent methylations of uroporphyrinogen III at position C-2 and C-7 to form precorrin-2 via precorrin-1. Then it catalyzes the NAD-dependent ring dehydrogenation of precorrin-2 to yield sirohydrochlorin. Finally, it catalyzes the ferrochelation of sirohydrochlorin to yield siroheme.
  Evidence for the pathway: by sequence model

Sub-pathway: siroheme from sirohydrochlorin
Step 1 of 1: Siroheme synthase, gene cysG (GDI0165), UniProt A9H259, EC 2.1.1.107, 1.3.1.76, 4.99.1.4
  uroporphyrinogen III + 2 S-adenosyl-L-methionine = precorrin-2 + 2 S-adenosyl-L-homocysteine + H(+) [RHEA:32459]
  precorrin-2 + NAD(+) = sirohydrochlorin + NADH + 2 H(+) [RHEA:15613]
  siroheme + 2 H(+) = sirohydrochlorin + Fe(2+) [RHEA:24360]
  Evidence for the pathway: by sequence model
